T2 (MGI:MGI:104658)
GO-CAM causal activity model. Organism: Mus musculus.

Annotated activities:
- T2 has no recorded molecular function [GO_REF:0000015]
- T2 acts causally upstream of or within notochord formation [PMID 7589801]
Other statements:
- T2 has no recorded location [GO_REF:0000015]